Relations of Homo sapiens RRM1 in PhosphoSitePlus, through Pathway Commons

RRM1 has its phosphorylation controlled by CDK2 [PMID 21712546, 32712628]; MTOR [PMID 23749302, 34126361].